# Trl (Trithorax-like) (part 1 of 2)

Organism: Drosophila melanogaster
Source: DroID transcription factor to gene interactions

Targets from modENCODE-24-JAN-11 (5859):
CG5823, CG2246, Pfrx, CG14313, CG32100, dgt5, CheB38c, CG32816, CG3091, CG7239, CG34163, CG12945, sbm, Pi3K92E, mRpS26, CG11127, sws, CBP, CG4829, l(3)05822, mRpS16, CG10337, Socs36E, CG2070, daw,
ClC-a, L2HGDH, CycT, Delta, CG42353, CkIalpha, form3, CG6287, CG33791, CG32066, Edc3, tup, Efa6, Cp110, drk, Jabba, mld, CycD, polo, CG8420, Rdh1, SrpRalpha, dally, CG8301, CG13895,
Tango6, CG14931, CG13795, CG33552, CG16721, nub, drn, FBgn0029173, CG32647, stnA, hyx, CG5126, Naa80, Nab2, tej, Tre1, Atx2, Ndf, CG17549, NtR, hppy, sqd, GC1, Cftr, CG14053,
Slimp, FBgn0022772, NiPp1, CG4119, Fpgs1, Ntf-2, ND-13B, LPCAT, CG6329, CG31915, Nost, Fen1, MagR, peb, Pkc98E, COX7A, GrlHz, ths, Rox8, Asph, CG17982, CG6511, fra, clu, Spg7,
Spn55B, Vps26, asrij, Sirt1, FBgn0015393, CG34305, CG7320, vlc, Snx17, FBgn0029128, CG15200, CG43366, CG7840, a, CG17375, FBgn0050497, Sec6, Taldo, Rlip, GstD7, Mgat1, CNBP, FBgn0263131, CG6282, CG9514,
Dp1, Hsp70Bc, CG6966, CG7137, dsx-c73A, Tmem214, hlk, Srp9, CG14273, Qsox2, bnl, Pdxk, p115, Hs2st, ogre, CG7149, CG17977, Gpdh1, CG13398, CG3566, CG7484, HP5, Stat92E, RpL38, CSN3,
Dr, thr, Fkbp14, Pect, Ciz1, CG2003, Tpi, homer, Inx7, mRpL33, CG31759, snu, Edem1, CG7227, CG15093, Mmp2, Evi5, imd, Nedd8, wb, wus, CG16812, Ugt316A1, tws, Rab11,
ERR, Tsp42Er, tna, CG13893, beta-Man, ND-B15, CG9467, Tak1, Dnz1, CG10214, MESK4, CG14174, CG31516, Cyp6a23, Calx, CG9921, fj, Klp64D, eIF1, CG7101, CG17806, Hil, Npc1a, CG18599, RpL7A,
CG13995, Axs, Cnx14D, CanA1, CCT2, mahj, snRNP-U1-C, NELF-B, par-1, CG13001, Gale, Syx4, fliI, CG30324, Pepck2, dnd, hoe1, Sin3A, Crk, croc, CG3764, Nedd4, CG8578, CG8945, Ndc1,
Syx1A, CG32572, Ilp6, CG42375, Tbce, CG13868, Acbp2, Pdcd4, Rtca, esn, CG42239, CG4115, RpL7-like, cGlr1, CG1671, mRpL46, CG32192, CHKov1, Usp12-46, Ork1, RnpS1, SCOT, NAT1, slv, Smvt,
BRWD3, CG32454, NC2alpha, pins, CG15822, CG17786, CG12746, Prip, Nubp2, aus, E(spl)mbeta-HLH, CG15529, ck, CG18135, Plap, CG13698, chk, Rassf, Obp93a, Klp3A, Khc-73, mnb, CG2991, Rbpn-5, sordd1,
Art7, BtbVII, AlaRS, Slh, CG32533, Cdc45, Wsck, CG1233, CG16974, CG15771, ND-B17, mspo, Su(z)2, mdy, AGO1, lncRNA:CR13130, en, PolrMT, Elys, pk, ATPsynD, CG42379, CG11145, Tango9, FBgn0262735,
Usp5, z, Pvr, CG33116, Fur1, Naa15-16, CG13220, Moe, CG34396, CG15461, rdx, Dap160, Wdr33, Ac76E, Tsf3, CG15468, CG15390, Cyp12d1-d, CLIP-190, CG3847, CG18549, Cpr, Uxs, Rtnl1, fu,
CG8870, Acph-1, CG8155, Ide, CG13506, Adgf-A2, CG30419, cib, grass, Or85f, CtsB, Ifrd1, Dscam4, l(3)mbt, Lint-O, CG6163, mRF1, Pisd, CG9837, CG5913, Or65c, shg, Tomosyn, GCS1, loco,
gcl, nolo, CG18170, Rga, CG7888, CG6023, Tgs1, pasha, retm, CG2201, Cyp12a5, CG8188, Grp170, lncRNA:CR34052, Wwox, ASPP, Gr93a, Rpt3, CG31140, CG8531, cu, Fibp, Nup153, CG13876, CG17544,
cos, CG42784, LBR, Prosalpha7, Sema2b, CG15657, CG4586, CG4025, CG31075, ovo, CG13086, RNF220, Cyp4g15, CG13386, Aduk, Larp7, CG44838, Gr93b, chif, CG32147, CG6927, PIG-F, wuho, CSN7, Usp15-31,
sca, wupA, Rab23, Ptpa, Thor, CG4456, Btnd, CG10237, betaCOP, CG16972, CG17807, Poc1, schlank, ncm, CG9288, CG13671, Sk1, 14-3-3epsilon, dUTPase, Sema1a, CG2065, RpS21, smp-30, eIF4A, exu,
CG32365, CG13760, Ppn, CG5478, mTerf3, mRpL55, Coop, tyf, CG10431, Scr, Yp3, PCB, CG34162, Syt7, CG14777, su(r), Stt3A, Fak, CG11170, FBgn0036546, Serinc, CG43980, moon, Hr3, Nrg,
5-HT2A, Mnt, ClC-b, CG9135, Dlip3, lectin-24A, Argp, CG8478, CG11658, RpS6, CG11035, Mco1, Ssu72, tor, Hsp70Aa, FBgn0034133, Kdm5, jtb, CG3635, alc, jeb, Pop1, Tspo, CG9512, CG34164,
hts, vg, Zfrp8, Top1, CG4461, S, Achl, Vml, Slob, CG30095, vir-1, Atg18a, CG31729, LSm7, CG7341, CG4911, grh, Clic, CG7668, CG32512, CycA, CG31549, CG3038, Tes, ImpL2,
nyo, CG10949, nebu, CG15673, CG6106, S6KL, Zcchc7, Pgm2a, CG7497, CG15539, E(spl)m4-BFM, cpx, RpLP1, RpL23, CG9436, Vsx1, wdb, Ncoa6, Tom40, His4r, spn-F, Vps45, ETH, CG4294, rumi,
CG8679, CG5727, CG10151, mtg, CG4970, Spt7, Spn42Da, pbl, CG9839, CG2021, CstF64, snRNP-U1-70K, CG9667, Inx2, lok, CG12290, stck, bgcn, CG5078, Mhcl, yellow-b, CG3702, unc-13, Lis-1, lawc,
dpy, Trx2, nab, alt, Cdc37, alpha-Est2, Fie, CG5439, CG30414, eIF3c, CG12744, alpha-Spec, Abi, Pka-C1, sno, CG12177, CG30281, CG14253, IPIP, Prp39, Mrgn1, Graf, ms(3)K81, Iswi, CycB3,
CG15773, Hsp23, msps, udd, Spn42Db, CG15525, CG9799, Daao1, Pcd, CG8620, CG7992, Galphaf, tsr, Spase12, CG18810, lap, Vps24, Eps-15, ND-B14.5B, DIP-epsilon, ftz-f1, CG30059, FBgn0029899, Chd64, snf,
CG33463, CG2926, CG9360, CG6126, Ddrgk1, CG7878, PGRP-LF, PPP1R15, Sptz, ntc, Best2, NLaz, Sodh2, CG46025, Afti, CG30122, CG9616, CG34132, CG3777, CG8646, mal, boca, Lmpt, CG5805, CG42748,
Nup93-1, Mob4, Rilpl, Iru, VhaM9.7-a, HipHop, eIF4E7, CG10927, Uba2, CG4630, FBgn0011241, blw, eag, RN-tre, CG6345, PKD, CG14207, Mct1, jub, EndoG, Pbp95, Sec3, CG17078, mtd, Hel25E,
CG9117, tow, gb, CG5704, CG42340, anchor, CG2852, blot, Osi6, mars, edl, FBgn0052021, CG33268, CG34253, Saf-B, CG18011, glu, CG9521, Synj, CaBP1, CG12237, CG3788, Cyt-b5, CG7379, SelT,
Pgi, CG10959, barc, Cerk, miple2, Gsc, kud, crp, CG13743, FBgn0000409, CG12054, CG12057, CG34398, VhaAC45, mura, Pop5, ctrip, tutl, CG5521, RpL26, eyg, Dcr-2, skd, Dyrk2, PIG-B,
CG10809, Nhe2, CG6959, CG31810, Itpr, Trf4-1, Rs1, nrv1, ICA69, Gga, CG32276, 5-HT1A, nAChRbeta3, Vps29, msb1l, CG1103, SMC1, TMEM216, PolD2, CG9674, Ctr1A, Rubicon, Naam, beta4GalNAcTB, CG7706,
gfzf, Ilp8, Nop10, CG31269, koi, B-H1, Dek, Ppcs, CG15930, Pfdn1, FBgn0003888, Tsp96F, Mybbp1A, CG5001, Flo1, CG17329, Jheh2, l(2)05714, CG32266, CG17597, CG9806, CG34030, tal-2A, Tsp42Eo, Liprin-gamma,
lmgA, Rtnl2, CG7133, CG5828, dsh, Sys1, CG31676, CG15643, CG15432, Det, CG4238, CG9018, CG15201, Sox100B, CG2993, CG17260, CG9663, CG10948, lectin-37Db, FBgn0038341, x16, CG15456, MP1, GstS1, slmb,
CG5707, CG13928, Ae2, CG2915, CG12659, FBgn0036660, gsb-n, Dlic, FBgn0053251, ENGase, CG9815, BORCS5, Syngr, kek1, CG1265, MBD-R2, GNBP1, Ski6, CG14210, CG3224, Ssb-c31a, CG16896, ArfGAP3, DCP2, CG18508,
CG1575, RpL34b, crb, Shawn, CG8032, FBgn0033356, CG15536, Sgf29, Obp18a, CG7255, wls, AP-2alpha, CG32547, Ten-m, CG15358, GstE9, Magi, RpS14b, CG6244, CG12025, Syx16, CG3609, roh, pita, LSm1,
nero, E(spl)m8-HLH, smo, Sr-CI, Asx, CG42287, alph, Tsp42Eg, CG15279, CG7997, FBgn0259704, CG15236, e(y)3, CG13314, Paip1, CG12104, CG17002, yuri, CG7896, CG9547, slpr, mor, CG6610, MESK2, ref(2)P,
Aprt, stwl, Snap24, goe, CG13175, Lip4, gem, CG13198, Acsf2, trx, Sf3b5, CG7536, CG14589, CG42699, Lsd-1, CG7083, CG1750, hng3, Keap1, Setd3, cas, how, dbr, rngo, Tgi,
Nepl20, CG3842, Ubr1, CG1703, Bgb, FBgn0037645, dysc, CG31174, CG12182, CG18249, Sec16, lili, CaMKI, slp2, RpS28a, CG31224, corolla, Mp, psq, Osi17, CG13308, Ttc19, neo, CG6769, CG17636,
HmgD, baf, FBgn0019948, Dfd, Pez, Skp2, Naa35, blow, Ac78C, yata, Acsl, CR31292, dbe, Atg13, CG10628, Nasp, Sod3, kirre, Rbf, trh, CG12985, CG12084, CG1785, Bug22, Trmt61,
Pms2, CG15601, Notum, Ctns, FBgn0033465, Lsd-2, l(3)72Dn, CG9231, RpL6, CG32645, Rbf2, CG7322, CG17249, CG4768, AGO2, Pgant3, Dgp-1, lncRNA:CR42862, CG11089, CG8353, CG6154, Flacc, CG14488, Grip71, Atu,
CG32221, qkr58E-2, BoYb, sgl, CG13285, Sf3b6, CG32099, Zip88E, lectin-46Cb, CG31287, mahe, CG15543, Rpn2, CG33474, CG8249, CG15099, Atf3, E(spl)mdelta-HLH, Acox57D-p, CG8414, Takl2, CG33158, Hex-A, Dyb, Lipt2,
CG1074, CG8441, Map205, m-cup, Upf1, Sp7, CG6044, FBgn0053199, Pih1D1, CG3907, vig2, CG5664, Shark, stai, nrv2, CG15445, Dif, Pym, gammaTub23C, bru2, CG1663, CG13784, Ubqn, Cf2, Cyp6a13,
bigmax, IntS11, sif, CG10801, CanB, hry, CG5989, CG5783, Pop2, Usp2, Ptip, CecA1, Lasp, rho-6, CG8001, Tim17b1, Tdg, CG6833, Adhr, EMC4, pds5, CG3061, Mes2, ap, CG6678,
FBgn0267911, CG32718, CG8635, Afg3l2, rgn, CG15211, cid, Srp14, Chchd3, CG15368, Eip75B, PLCXD, wgn, CG3793, CG11362, Ubi-p5E, Spn28Dc, CG14671, Epg5, ss, CG6310, Or49b, CG16700, Vps8, Spn,
CG1213, CG1578, CG4593, CG17271, CG4250, LysB, subdued, GstE5, Mad1, akirin, mbf1, Ance, CG15914, DCTN4-p62, Scsalpha2, CG8176, Snapin, Agpat3, CG32706, Jheh1, CG14200, hb, CG11095, Gycbeta100B, mrj,
Rab10, CG11722, FBgn0041203, CG34228, l(3)04053, CG3746, CG6424, CG2224, SoxN, chinmo, RpL36, Cyp12c1, vkg, CG7546, Neb-cGP, Cbs, Svip, CG14757, Acyp2, GstE2, Hrb27C, lin-52, Mfe2, FBgn0050118, Tif-IA,
CG10984, Tpr2, GstE12, ab, CG34290, Grip, GstD4, row, CG14414, sfl, Tob, Rsod, Smox, CG9356, cn, Cortactin, ics, CG31674, Tsp42Ef, Dph4, SKIP, SP555, CG10098, sba, LanB2,
Smyd5, CG8419, CG5292, Trp1, shop, CG31643, Atg2, Sfp24F, toc, CG8745, Z600, CG32095, SdhA, Rtf1, Phb2, Nek2, Hexo1, Psf1, tal-1A, E(spl)malpha-BFM, Nplp1, CG15812, Tfb1, CG32243, REPTOR,
CG16903, be, bel, trr, Akt, Prosalpha6, endos, Cyp4ad1, pnut, CG15561, CG42322, FBgn0051713, CG31687, eIF1A, Mdr49, CG4042, IM33, Cyp6a2, Tmep, Ets98B, Pp2C1, Mical, lost, RpS19b, CG9003,
Adss, MICU1, CG11050, Gld, HDAC6, Tim9a, Gapdh1, Dys, Rok, Sar1, GstE6, CG12112, cGlr2, Myc, awd, Trxr1, CG9328, ncd, CG13933, CG4757, CG5098, colt, pot, dlt, CG5504,
Drsl1, stau, usp, CG14005, CG31125, l(2)dtl, Syx6, Mccc1, GstE3, Eaf, cry, CG11902, Nup154, insc, QC, cora, hbn, RpL14, Mur11Da, CG31038, MFS3, SCaMC, 14-3-3zeta, CG31337, Doc3,
Eip63E, CG13384, ox, LRR, RhoGAP71E, Ing5, nanos, Cralbp, ubl, Mesh1, CG13658, eIF2Bbeta, CG6785, Non1, Np, betaNACtes4, Rrp46, OXA1L, Arf6, CG6923, CG12849, Mrp5, Piezo, CG31111, PSMG1,
Mvk, CG15098, CG33506, Rad1, DopEcR, CG8206, DCTN2-p50, CG31636, dac, CG14650, Nepl10, CG11226, sra, GatB, Aldh-III, Mks1, Mkp3, CG6791, FBXO11, roq, CG14778, CG15343, FBgn0265434, Paf-AHalpha, RhoBTB,
FBgn0264255, CG14212, LSm3, sxc, Ote, mri, Oda, epsilonCOP, dgt3, shv, ssp2, CG12159, Topors, CG1622, Nmdmc, CG2121, CG11550, wap, fzr2, alpha-Est3, MAPk-Ak2, sog, parvin, CG42674, gammaCOP,
CG14435, ifc, fz3, Duba, Arpc2, CG31523, mAChR-A, EndoGI, CG14085, cert, regucalcin, kermit, CG9114, mei-P26, CG13685, RpS4, ReepA, CG3191, CG7370, IntS10, CG3638, CG6481, CG12316, CG34376, GlcAT-P,
CG1847, FBgn0005630, CG15347, pyd, Mis12, CG5500, FBgn0026753, mRpS23, TfIIB, Wee1, FBgn0259680, Dgkepsilon, Ada2b, Golgin97, ND-75, AOX1, CG17477, CG9522, Cpr72Ec, CG11857, HGTX, CG15403, Jhbp3, CG17264, CG6357,
CG34250, Swt1, Zw10, Qsox1, Mco4, mRpS18B, TfIIA-S, CG4678, f, grnd, CG3902, CG15742, ca, CG7945, lncRNA:CR32111, CG31454, Dscam1, CG31087, Drep2, CG5849, Sesn, fd102C, eca, CG3732, glob1,
Fdx1, Arp6, ND-18, fdl, CG11883, ND-B18, CG3919, Gclm, nac, PIG-K, CG4572, CG15362, Gr89a, chas, mask, Npc2f, CG17292, CG10804, CG18731, MEP-1, Tango8, CG11788, CG9338, glo, mbt,
nkd, vn, PyK, Argk2, pnr, if, PhKgamma, CG9717, CG13295, Sfxn2, AdamTS-B, FBgn0038052, Hsp60A, CG43658, CG11777, CG7778, gcm, CG4069, CG5191, Polr2J, orion, CG4914, Cap-G, Ret, Fic,
CG30026, CG32638, lark, CG5498, ema, elB, Fitm, mamo, Nop60B, MESR4, trc, Lamtor1, CG13287, m, CG30099, CG34229, Ucp4B, Zmynd8, Nna1, mRpL2, Pcl, CG34296, Mvd, Pdrg1, CG40485,
CG7120, CG18281, CG13228, nSyb, RalGPS, CG32413, CG10508, CG10132, Nup50, l(2)34Fd, Ace, Karybeta3, CG5577, CG8526, CG2909, Ythdc1, CG11396, Sry-beta, FBgn0033466, CG14621, CG32679, CG42342, CG8668, eRF1, ari-1,
thoc5, Clbn, Dab, FBgn0261606, fne, wfs1, N, Uros2, Jhbp10, CG2120, Kr-h1, CG1941, CG2260, bur, Fem-1, dos, CG32720, ast, fax, eco, fwd, Tip60, Chro, AP-1-2beta, CG31021,
CG8321, Rab7, Fcp1, Lamp1, HERC2, shot, Snx27, CG4622, CG30062, Incenp, Mms19, ex, CG10962, Ing3, CG15435, CG5618, sprt, Src42A, yellow-f2, fabp, Sclp, Ogdh, mip40, Sirt2, AstA,
CG34278, Arl8, CG17328, Samtor, ninaE, spen, snsl, gukh, deltaCOP, Rh5, lic, CG13625, MYPT-75D, Kaz-m1, sna, CG14767, sni, scaf, Smr, Pgant8, CG9084, TfIIA-L, MESR6, CG11710, Nup44A,
y, CG9849, MFS14, JMJD7, Atox1, Taf7, CG43367, CG10444, GLS, IntS14, CG11596, Bicra, CG33965, rin, Oatp30B, NT5E-2, CG3198, kst, CG2608, LpR1, Egfrap, CG7889, CG5644, CG17065, CG34126,
dup, Blimp-1, CG3894, NFAT, Kdm2, Nmdar2, bbx, Nha2, ckn, CG2794, bdwf, lqfR, Hers, amrt, Idh3a, CG7987, Psi, Hou, CG10543, CG11825, mael, ea, CG7824, Cdc7, Irc,
CG1907, CG6951, Bcat, Plekhm1, Lnk, Fam92, slbo, lft, CG5290, Cp190, Sfmbt, CG30046, Uch, Tango14, CG43740, px, Sh3beta, ninaG, vimar, ZnT63C, CecB, CG5376, CG3397, Ptr, Pgant7,
Ufd1, SPoCk, Ugt36E1, Pi3K21B, ScpX, Mmp1, scny, Mvl, Cap-H2, Smg5, qtc, baz, babos, fng, CG3558, Tmtc3, Sr-CIV, oaf, CG13982, eIF4G2, Egm, Mgat4a, Mrm2, Polr1D, pico,
CG11109, CG31097, CG11068, CG3625, CG4751, Cyp6d4, CG14042, CG15118, SmydA-2, eIF2A, CG9795, Eaf6, Nup37, kri, CG9550, Rtc1, CG31388, dop, Ogg1, Naa30A, Mettl2, eIF4E1, CG34313, Mipp2, CG31457,
Pits, CG32687, Rim2, CG14257, GstO1, Pde11, CG8507, D19B, qkr58E-1, eas, dikar, CG33108, DNAlig4, Nrx-1, CG7215, Hdc, CG5758, Fmr1, Brd8, CG6293, COX7AL, Sur, mRpL49, CG7024, Ts,
Upf2, Rab21, CG17600, msk, Ugt35C1, CG6236, Gbp1, Lztr1, CG33919, Kyat, Gfat2, CG14830, Jra, FBgn0250876, CG11698, CG9393, Hrb87F, CG34408, Sap130, Orc5, ago, Mob2, CG4497, TwdlT, CG7394,
Tgt, sob, CG11656, FBgn0035416, siz, CG10764, Flo2, PCNA, Frq1, CG8272, boi, CG30413, CG7130, SkpA, CG3939, OstDelta, CG1092, CG40006, aay, RhoGAP15B, CG6420, cdi, nmo, Sym, CG13871,
alpha-Est1, CG12768, CG3704, CG5013, CG31689, Fsn, modSP, FBgn0016700, prtp, CG13046, Spec2, kcc, Gar1, rib, CG8093, AGBE, Prp3, CG15916, Ino80, shtd, Surf6, CG11537, c(2)M, Orct2, ATP8A,
Sf3b1, Cyp9b2, Cyp6a19, smg, Sou, CG31717, FBgn0083984, frj, Cmpk, tj, Psf3, CR30279, Cdk9, Su(var)205, gas, Polr3I, Ppat-Dpck, fs(1)M3, CG3744, CG3500, PIG-O, Spn42Dc, Pop4, Acp54A1, POSH,
CG9609, Psc, so, skl, CG42724, mRpL18, Vps28, Nepl15, RpL28, zfh1, indra, CG31121, CG10375, Smn, Dp, Syt12, ems, rho, anox, CG5968, Elp1, Mnr, CG18088, Mst36Fa, fok,
CG42675, CG34136, CG33331, EMC7, TTLL4B, Chd1, CG31251, CG1965, AP-1mu, eEFSec, UbcE2H, CG5280, Dlg5, Irp-1B, MED19, CG34125, CG5815, CG14857, Kal1, MetRS, RhoGAP16F, CG2924, CG13599, LysRS, Raf,
Tsp42Ee, Shaw, Gint3, Vha55, CG4116, Sec61gamma, CG42393, mldr, CG16824, CG31274, Gr94a, aru, CG13484, Exd2, sav, ac, nkt, prim, smid, CG14187, CG10559, RpL41, AMPdeam, CG9304, CG7601,
CG14505, CG44837, Faa, RhoGEF64C, otk, ec, side-V, mei-P22, VhaPPA1-1, CG13231, Gr93d, otp, eEF1beta, nop5, CG4080, Hsp67Bc, Nup205, CG6299, Hrb98DE, Boh2, ssp3, spict, Vap33, Glut1, PolE1,
slim, FBgn0019643, Rpn1, pns, Acf, dx, CG4822, didum, CG5966, CG15083, CG12078, Dyro, Osi19, CG17637, CG11617, CG30338, Kmn1, neur, CG31675, bol, St1, mRpS21, btn, CG34213, RecQ4,
CG9331, melt, GCC185, CG18507, CG3587, CG15141, AsnRS, SecS, alpha-Man-IIb, Noa36, CG8399, arx, ppk12, phr6-4, Ir76b, CG7142, l(1)G0289, CG8003, mGluR, Act5C, Abd-B, Snmp2, Mat89Ba, CG13392, CG11294,
Sec61alpha, CG32259, scyl, CG32756, promL, Cpsf160, mei-S332, CG12209, CG3918, Cox17, Hmu, Enoph, RagA-B, CG11629, TyrRS-m, osa, mtgo, CG5928, GlnRS, DhpD, CG30054, qm, KrT95D, Ahcy, CG6409,
Mid1, CG1105, RfC38, abs, crok, out, IKKbeta, CR11023, CG7488, RpL27, Fs, CG10283, ebd2, CG14185, SerRS, Rho1, CG5167, GATAd, CG14879, CG31326, CG3337, Sox102F, CG30423, Nrt, CG7326,
FBgn0260441, Tsp74F, spin, Usp16-45, peng, Bet1, CG14683, CG8950, CG5541, Hsp67Ba, FBgn0039450, Ccs, Nup160, CG3770, Slbp, FBgn0032361, Sec24AB, CG3703, Tbp, Gbp2, Gmap, mTor, CG3386, CG4935, Cpr65Ec,
Fdh, CG34033, Phs, olf186-M, ClpP, CG13896, FBgn0261014, CG6656, MCU, CG15611, Tsp42Ek, Rala, Gs1, CG13315, CG4194, Sap30, Targ1, step, CG14647, Syn, spz3, mRpL39, hid, CG9932, SERCA,
Nmdar1, nahoda, Ice1, sau, CG34430, CG31370, Idgf6, CG31176, Ctu1, CG9257, CG10710, HisRS, CG8388, CG4502, Coq2, CG11694, fzy, CG11961, CG32022, Tango2, swm, CG9896, temp, Jhbp11, CG1827,
eIF3m, E(spl)m2-BFM, Spn77Ba, CG9643, mol, Strica, CG2698, sax, Lap1, RhoGAPp190, Camp, COX7B, ATPsynC, CG13339, CG32373, kat-60L1, Cyp9c1, CSN6, beat-IIIb, Gyc76C, pod1, brwl, ph-d, CG6847, CG32700,
CG10713, SC35, robo2, NetA, CG6178, CG34427, heix, CG2854, Nf1, Madm, CG6567, Doa, Sec24CD, Sap47, CG7332, FBgn0036169, Alg3, Gnptab, Obp44a, CG12910, PNKP, CrebA, CG10365, CG3589, CG4496,
pcs, Rh6, CG4842, Caf1-180, CG31917, Miro, Agps, E(Pc), C3G, Ude, CG5346, jar, Herp, CG9300, CG5921, Toll-7, apt, CtsL1, SH3PX1, Nup107, CG10055, ATPsynF, CG15602, CG32085, TppII,
Ack-like, CG42455, Wdr24, Tsp42Ed, ct, CG7702, Usp10, Lrp4, Srp68, sta, Aef1, Sox15, Mtpbeta, CG7542, Trap1, Lpt, lov, eg, CG42788, brat, CycE, Clp, CG10600, RPA1, CG31178,
CG30022, CG8132, CG12129, Mcm10, twf, APC4, CG3420, CG12730, CG31205, ITP, ChLD3, mys, CG12994, opm, CG9686, Cul1, Tina-1, C15, Tango11, stnB, sesB, Vha16-1, Mfap1, CG33217, Vtld,
Rrp6, Grx1, Jupiter, RhoGAP18B, CG14864, mRpL27, Ir60e, iPLA2-VIA, Stt3B, ben, Patronin, CG10979, Npc2h, ced-6, foxo, FBgn0001974, Lim1, eff, OtopLc, gdl, CG7218, Ttc30, CG10864, U4-U6-60K, CrebB,
FBgn0050456, Tao, Fer1HCH, pcm, Dark, Vha68-1, Spindly, fon, CG6765, mib1, CIAPIN1, CG14642, CG2712, CG33325, RpL10Ab, CG3511, CG5938, CG4686, Rab14, DIP1, FIG4, Ufl1, p53, betaTub97EF, Srx,
FBgn0267912, l(1)G0469, Pka-R2, CG31211, CG14929, CG3104, Xbp1, CG10184, Acat2, sotv, Bacc, Galt, CG31751, Obp19c, CG8925, tau, MED30, Hsp68, Lrch, Pgant5, cv-2, NTPase, CG32264, I-2, mts,
CG42306, CR12842, Tsp42Ep, HIPP1, CG31223, ebi, Tsp, CG17681, NK7.1, CG34235, CG30344, Vps13, nclb, Npl4, pst, CG6330, MTF-1, trem, knrl, upd2, DnaJ-H, Aladin, CG5446, Surf4, Mettl3,
CG42633, Tmhs, l(2)k09913, CG34386, CG15531, Unc-115a, gce, CG32023, CG5080, CG13894, CG5946, Cyp6a17, CG8838, Vha100-4, COX5A, Ir60b, Prosbeta3, Ublcp1, cact, CG15515, Dok, lncRNA:CR46499, Dus2, Elp3, CG34141,
MTA1-like, mrn, CG33253, Kpc2, Ptpmeg2, CG10321, Acer, NijB, Mkk4, Pdp1, lbk, lace, CG10802, Drat, arm, Rgl, FAM21, MrgBP, Pask, AhcyL2, FBgn0033981, Nup98-96, CG7675, UBL3, CG15399,
amd, CG8389, CG12402, CG31816, CG4286, cbt, Tab2, Nepl9, Hsp22, Lon, CG31145, Sgt1, CG4133, Gss2, KP78a, Cyp28a5, nsl1, Hr4, MED15, GAA1, Cdc23, CG13364, CG31381, CG6805, rdgB,
Taz, RpS29, FBgn0000054, CG3408, Coa7, l(3)76BDm, CG32579, Lam, CG14340, Bhmt, Poxn, CG10492, CG9981, Cph, dom, Best1, CG13117, CG10702, Paics, CG18278, ohgt, CG15155, Arms, Leash, Mcm5,
Debcl, CG31955, GstT3, conv, CG12155, Hpr1, l(3)neo38, CG33672, CG7970, CG42233, GstE7, CG12964, CG30291, Prosbeta7, Qtzl, CG7656, CG6621, CG42238, GNBP3, Lnpk, CG32075, sigmar, Lmx1a, CG2887, GstT4,
Klp98A, mey, Etfb, CG1407, clos, Ptp4E, obst-A, Pcf11, mRpL53, eEF1gamma, P5CS, CG1172, CG10209, CG12496, FBgn0028336, CG9624, Pcyt1, CG13148, CG16989, Pabp2, NSD, Dhc64C, ssx, SmydA-1, CG9215,
CG32182, Panx, Tektin-C, PNPase, Polr2A, Ugt49B1, CG32354, nito, CG7881, Cipc, Zn72D, Syt4, egr, Pfdn6, Rac1, CG11839, Tbcd, FBgn0015324, fs(1)Yb, Git, Prps, CG7943, CCKLR-17D3, Eb1, CG18787,
SAK, Ggamma1, lectin-22C, Vps33B, CG6426, Rdh, nudE, CG15160, plx, CHES-1-like, CG31360, CG6153, CG32017, whd, Rpp14b, CG32407, CG33203, CG42488, pdgy, Ppt2, CG33144, CG6937, aux, Erasp, CG9068,
Hsepi, unc-5, CG5721, Ubc2, CG15706, Rpn8, CG6184, PIG-L, Rbbp5, c11.1, E23, CG12213, CG5567, TBPH, Ada3, MICU3, GILT3, Pvf3, hh, Pef, mthl7, Act42A, CG2889, mRpS17, Idgf2,
mRpL1, CG8117, Cyp4p1, PIG-P, pasi2, Ip6k, CG33252, cv, CG17896, Slu7, EndoU, Actn, CG11178, Ntf-2r, Hr38, beag, CG9416, CG14689, RNaseZ, Cad86C, CG9395, Rab26, Klc, Pitslre, CG14227,
Fbl6, Myb, CG17327, CG12395, CG42709, Fit1, CG7523, CG10479, Rnb, Octalpha2R, CG8539, TTLL12, CG17029, CG30394, dpr1, Tbca, CG30373, sns, Ns2, sug, Atat, PGRP-LB, DZIP1, CG10631, CG10359,
CG10512, CG13005, ND-B14.7, CG42237, mxc, ktub, CG42394, mus81, caup, SLIRP2, CG17036, Lfg, Nph, CG8740, Tango10, CG10550, prel, GluClalpha, gro, lncRNA:CR9162, CG17385, Nadsyn, Smyd4-1, CG31668, HP1b,
dia, Trm7-32, Gr33a, CG9391, Mtpalpha, CG31436, ORMDL, l(3)73Ah, CG8738, cni, CG3927, CG8292, Cht2, hyd, CG8545, mRpS6, Gpo1, Lsm11, Aldh7A1, bun, CG17928, Grl58a, MESR3, LamC, dpr17,
alpha-Est8, CG11030, Oseg2, Dredd, Liprin-alpha, CG7879, CG30357, Ire1, Snrk, firl, Nt5c, RpS15Ab, pAbp, Gbs-70E, JhI-21, Psa, CG8043, CG17778, CG33090, wit, Met, AsnS, Ppcdc, vari, mora,
CG6983, CG13359, spz6, sea, Cisd2, Srp19, alpha-Est10, Sdb, Roc1a, g, san, CG30154, CG7530, al, CG9760, Ulp1, CG18809, Pak3, Cyp12a4, MRP, CG32473, Etl1, Krn, CG4186, Desat1,
amx, CDase, Fancm, Ets97D, Dad, lncRNA:CR32027, GstZ2, CG17598, eIF3g1, rt, Naxe, CG8192, kdn, fz2, pic, hth, MsrA, mbc, CG13501, ari-2, Sp212, axed, Gp150, Pgant2, Gnmt,
RIOK2, CG9752, Hsc70-4, CG15107, Men-b, phu, CG15269, ArgRS-m, RpS28-like, CG13227, rpr, MFS16, Ctl2, CG7272, eIF3b, CG16758, CG16956, babo, CG13917, Amun, Trpm, CG4928, CG7044, noc, HDAC4,
raskol, Miga, Fcp3C, sut1, CG5194, CG4880, Mkrn1, Spn27A, CG34034, CG11367, emc, Dsor1, Mcr, CG4619, RFeSP, CG15208, su(w[a]), ND-MLRQ, tipE, Atet, unk, PGAP3, Toll-6, RpS16, Unc50,
BNIP3, GluRIA, FBgn0000556, RpL35, Rpn10, Syn2, Hr39, CG3107, CG34445, FBgn0036999, CG42362, CheA7a, cdm, CG33124, CG15743, Tctp, p47, Fmo-2, PpD3, CG15628, Prx6c, CG14154, CG32262, Adk2, Csl4,
CG30323, mfrn, Pdss2, Nt5a, asRNA:CR42254, chn, Sdc, mRpL41, inaF-D, cmet, NKAIN, RpL13A, dlg1, asRNA:CR32252, Bro, Top3beta, Glys, Mer, Obp99b, Mapmodulin, sbr, Prosalpha3, CG4629, CG15599, Pgls,
E(spl)m6-BFM, Arl2, Hs3st-A, CG12128, tweek, Fur2, B52, CG5180, CG33494, scrib, Ephrin, MED16, CG31230, Ptp99A, CG12766, PolD1, alphaTub84D, CG7460, vnc, CG17574, Cip4, galla-2, CG5984, CG32832, CG30289,
sol, CG11400, Rab6, Set2, CG34138, GstE11, CG11699, CG14693, w, Meltrin, sr, vnd, FBgn0261613, CG13676, CG11723, Hip14, Mvb12, Lime, Lectin-galC1, Patj, CG15084, CG7246, fkh, Pp1-87B, CG31807,
GXIVsPLA2, CG8204, CG31551, sktl, AP-2mu, CG5715, RfC4, Art1, gol, crq, CG13875, Targ2, ena, Dtg, CG30178, CG8128, CG10510, ko, GstE1, garz, CG14450, Tfb4, CG5854, Akap200, tou,
btd, Tet, mRpS30, CG6674, CG13085, mRpL50, Vps2, CG2147, CG10737, CG13926, Hgsnat, Mbs, CG31141, CG12912, Rgk1, FBgn0262720, Ssl1, mRpS31, Hsc70-5, CG30460, CG12942, CG7330, ome, CG6191, SPARC,
Nup358, brk, mew, eEF1alpha2, CG5973, Wnt6, trn, RpS19a, M6, Orc4, CG18789, spg, mei-W68, Cdc16, Nse1, Cht4, Pex10, CG6276, Cln7, Ugt303A1, Ack, Mlc-c, CG14448, CR31953, Sam-S
